A KEGG ortholog group

Functional classification
- KEGG Orthology (KO) > Brite Hierarchies > Protein families: genetic information processing > Membrane trafficking
- Membrane trafficking > Endoplasmic reticulum (ER) - Golgi transport > Retrieval pathways > Rab associated proteins

Name of this ortholog: RAB6A-GEF complex partner protein 2
KEGG ortholog K20477
Symbol: RGP1

Genes in model organisms
- Homo sapiens (human): RGP1
- Mus musculus (house mouse): Rgp1
- Drosophila melanogaster (fruit fly): CG1116
- Caenorhabditis elegans (nematode): M01F1.9
- Saccharomyces cerevisiae (budding yeast): RGP1
- Arabidopsis thaliana (thale cress): AT1G50120
- Rattus norvegicus (rat): Rgp1
- Danio rerio (zebrafish): rgp1
- Oryza sativa japonica (Japanese rice): 4341539

Cross-references
- GO: 0017112

References
- Pusapati GV et al. Ric1-Rgp1 complex is a guanine nucleotide exchange factor for the late Golgi Rab6A GTPase and an effector of the medial Golgi Rab33B GTPase. J Biol Chem 287:42129-37 (2012) doi:10.1074/jbc.M112.414565
